MNXR154705: Transport of ArgAlaAla, Extracellular

Reaction: PMF [side 1] + Arg-Ala-Ala [side 1] = PMF [side 2] + Arg-Ala-Ala [side 2]
Mass and charge balanced. Transport between compartments.
Compounds:
- PMF (MNXM01; mnx:PMF), H, charge 1, SMILES [H+]
- Arg-Ala-Ala (MNXM744617; chebi:158681), C12H24N6O4, charge 0, SMILES C[C@H](NC(=O)[C@H](C)NC(=O)[C@@H](N)CCCN=C(N)N)C(=O)O

The same reaction in each source database:
- BiGG ARGALAALAt (Transport of ArgAlaAla, Extracellular): H+ [cytosol] + Arginyl-Alanyl-Alanine [cytosol] = H+ [extracellular] + Arginyl-Alanyl-Alanine [extracellular]
- VMH ARGALAALAt: h [extracellular] + Arginyl-Alanyl-Alanine [extracellular] => h [cytosol] + Arginyl-Alanyl-Alanine [cytosol]
